Text mining of the figure suggests these Homo sapiens genes: SMAD4, SMAD2, SMAD3, CDH1

Caption: Potential mechanism underlying Qinggan Huoxue Recipe-mediated inhibition of epithelial-to-mesenchymal transition in alcoholic liver fibrosis rats. TGF-β1 stimulates responsive cells through binding and activating the transmembrane receptors TGF-β type I (TGF-βR-I) and type II (TGF-βR-II). Receptor ternary complexes phosphorylate and activate Smad2/3. Once activated, Smad2/3 forms heterocomplexes with Smad4, and these translocate to the nucleus and activate TGF-β1 signaling. Snail, a gene associated with the TGF-β/Smad signaling pathway, inhibits E-cadherin expression, increases vimentin and fibronectin levels, promotes EMT and decreases the levels of occludin, ZO-1 and claudin. QGR, HXR and QGHXR suppressed the effects of ALF-induced modulation of the TGF-β/Smad signaling pathway and ameliorated EMT-induced alcoholic fibrosis. QGR, HXR and QGHXR affected molecules associated with the TGF-β/Smad signaling pathway in the same manner. However, QGR and HXR exerted no significant changes in vimentin mRNA expression, QGR exerted no significant changes in fibronectin mRNA expression, and HXR exerted no significant changes in Snail and TGF-β1 mRNA expression.
Paper: Qinggan Huoxue Recipe suppresses epithelial-to-mesenchymal transition in alcoholic liver fibrosis through TGF-β1/Smad signaling pathway. Tao Wu, et al. World J Gastroenterol. 2016 May 21;22(19):4695-4706. PMC4870076, F6
Pathway figure: Potential mechanism underlying Qinggan Huoxue Recipe-mediated inhibition of epithelial-to-mesenchymal transition in alcoholic liver fibrosis rats
